A drug

Properties:
  Formula: (C10H20NO4)2. C10H6O6S2
  Exact mass: 722.2390
  Mol weight: 722.83

Efficacy:
  Prokinetic, Muscarinic acetylcholine receptor agonist

Pathways of the targets:
  Calcium signaling pathway (hsa04020)
  Neuroactive ligand-receptor interaction (hsa04080)
  Cholinergic synapse (hsa04725)
  Salivary secretion (hsa04970)
  Gastric acid secretion (hsa04971)
  Pancreatic secretion (hsa04972)

Class:
  Neuropsychiatric agent
  DG01490  Muscarinic cholinergic receptor agonist

Name of this drug: Aclatonium napadisilate (JAN)
KEGG drug D01955
Also called: Abovis (TN)

Classification:
  Drug groups > Neuropsychiatric agent > DG01490  Muscarinic cholinergic receptor agonist > DG01291  Aclatonium
  Target-based classification of drugs > G Protein-coupled receptors > Rhodopsin family > Acetylcholine (muscarinic) > CHRM

Comment:
  Quaternary ammonium compound
  Chemical structure group: DG01291

Cross-references:
  CAS: 55077-30-0
  PubChem: 7849017
  LigandBox: D01955
  J-GLOBAL: J345.185B
